Reaction: UDP (MNXM1102128) + kaempferol 3-O-beta-D-glucoside (MNXM1371610) + H(+) (MNXM1) = UDP-alpha-D-glucose (MNXM1364019) + kaempferol (MNXM1672)
Mass and charge balanced.
Compounds:
- UDP (MNXM1102128; chebi:58223), C9H11N2O12P2, charge -3, SMILES O=C1C=CN([C@@H]2O[C@H](COP(=O)([O-])OP(=O)([O-])[O-])[C@@H](O)[C@H]2O)C(=O)N1
- kaempferol 3-O-beta-D-glucoside (MNXM1371610; chebi:169942), C21H19O11, charge -1, SMILES O=C1C(O[C@@H]2O[C@H](CO)[C@@H](O)[C@H](O)[C@H]2O)=C(C2=CC=C(O)C=C2)OC2=C1C(O)=CC([O-])=C2
- H(+) (MNXM1; mnx:PROTON), H, charge 1, SMILES [H+]
- UDP-alpha-D-glucose (MNXM1364019; chebi:58885), C15H22N2O17P2, charge -2, SMILES O=C1C=CN([C@@H]2O[C@H](COP(=O)([O-])OP(=O)([O-])O[C@H]3O[C@H](CO)[C@@H](O)[C@H](O)[C@H]3O)[C@@H](O)[C@H]2O)C(=O)N1
- kaempferol (MNXM1672; chebi:58573), C15H9O6, charge -1, SMILES O=C1C([O-])=C(C2=CC=C(O)C=C2)OC2=C1C(O)=CC(O)=C2

The same reaction in each source database:
- KEGG: Kaempferol + UDP-glucose <=> Kaempferol 3-O-glucoside + UDP
- MetaCyc: UDP-alpha-D-glucose + kaempferol => kaempferol 3-O-beta-D-glucoside + UDP + H+
- ModelSEED: Kaempferol + UDP-GLUCOSE = UDP + Kaempferol 3-O-glucoside
- ModelSEED: UDP-glucose + Kaempferol = UDP + Kaempferol 3-O-glucoside

Names: UDPglucose:flavonol 3-O-D-glucosyltransferase; RXN1F-461.c; RXN1F-461.e; RXN1F-461.e.maizeexp.CPD-12575; flavonol 3-O-glucosyltransferase
EC numbers: 2.4.1.91 (flavonol 3-O-glucosyltransferase)
Source identifiers: KEGG R06611, MetaCyc RXN1F-461, ModelSEED rxn26524, ModelSEED rxn38540, ModelSEED rxn38541
MetaNetX MNXR143583
